Organism: Homo sapiens

Receptors in cell-cell communication lists:
IL31RA (Interleukin-31 receptor subunit alpha): listed by CellTalkDB, ConnectomeDB2025, Guide to Pharmacology (via LIANA), HPMR (via LIANA), LRdb, NicheNet v1, NicheNet v2, OmniPath ligrecextra, Ramilowski 2015, connectomeDB2020, iTALK; secreted ligand; literature supported; stimulation; cytokine; PMID 15184896, 15194700, 23331499
OSMR (Oncostatin-M-specific receptor subunit beta): listed by CellTalkDB, ConnectomeDB2025, Guide to Pharmacology (via LIANA), HPMR (via LIANA), LRdb, NicheNet v1, NicheNet v2, OmniPath ligrecextra, Ramilowski 2015, connectomeDB2020, iTALK; secreted ligand; literature supported; stimulation; cytokine; PMID 15184896, 16286453, 15194700, 23331499
IL31RA+OSMR: listed by CellChatDB (via LIANA), CellChatDB v2, Cellinker (via LIANA), ICELLNET (via LIANA), ICELLNET v2, LIANA consensus, OmniPath ligrecextra; IL6 signalling; secreted signaling; KEGG: hsa04060; Cytokine: type 1; stimulation; PMID 18926762, 25054142, 15184896

Ligand: IL31
Protein name: Interleukin-31